Pathway figure: Schematic diagram for CO2-mediated CBF-dependent cold signaling and freezing tolerance in Arabidopsis
Paper: Varying Atmospheric CO2 Mediates the Cold-Induced CBF-Dependent Signaling Pathway and Freezing Tolerance in Arabidopsis. Jinyoung Y. Barnaby, et al. Int J Mol Sci. 2020 Oct;21(20):7616. PMC7593905, F6

Caption: A schematic diagram for CO2-mediated CBF-dependent cold signaling and freezing tolerance in Arabidopsis. Black arrows indicate a proposed CO2 modulated cold signaling pathway (center). Grey arrows represent signaling pathways involved in stomatal movement (left) and freezing tolerance (right). This model proposes that CO2-modulated CBF-dependent cold signaling is mediated by βCA1/4 and HT1. In response to supra-ambient CO2, βCA1/4 suppresses HT1, which decreases both CBF-mediated cold signaling and freezing tolerance, while suppression of HT1 by βCA1/4 is reduced in response to sub-ambient CO2, and this enhances CBF-mediated freezing tolerance. In addition, βCA1/4 mediate suppression of CBF-independent expression of downstream cold-responsive genes. A potential new connection based on our preliminary results is shown as a dotted line. The question mark indicates that the gene responsible for the indicated pathway has not yet been definitely identified.
